NuA4 histone acetyltransferase complex
Organism: Saccharomyces cerevisiae S288C
Complex Portal accession: CPX-3155

Essential gene regulatory acetyltransferase with ATPase, DNA helicase and structural DNA binding activities. NuA4 histone acetyltransferase (HAT) complex is involved in epigenetic transcriptional activation of selected genes principally by acetylation of nucleosomal histones H4, H3, H2B, H2A and H2A variant H2A.Z. Acetylates histone H4 to form H4K5ac, H4K8ac, H4K12ac and H4K16ac, histone H3 to form H3K14ac, histone H2B to form H2BK16ac, histone H2A to form H2AK4ac and H2AK7ac, and histone variant H2A.Z to form H2A.ZK14ac. Acetylation of histone H4 is essential for DNA double-strand break repair through homologous recombination. Involved in cell cycle progression.

Properties: The structure of the NuA4 HAT complex comprises two large globular domains joined by multiple connections. One of these domains is mostly formed by TRA1. The EAF7 subunit bridges EAF5 with EAF3, a H3K36me3‐binding chromodomain protein, and this EAF5/7/3 trimer is anchored to NuA4 through EAF5. TRA1 serves as a scaffold for multiprotein assemblies or as a platform for recruitment of different regulatory factors to chromatin40. Although TRA1 lacks kinase activity, it adopts a kinase-active conformation in the NuA4 complex. The EafAF1 SANT domain tightly binds to TRA1 LBE and FATC domains, which serve as scaffold for NuA4 complex assembly. The actin/ARP4 module mainly interacts with EAF1.

Gene Ontology: NuA4 histone acetyltransferase complex (GO:0035267); histone acetyltransferase activity (GO:0004402); transcription, DNA-templated (GO:0006351); nucleus (GO:0005634)

Components:
zinc(2+) (CHEBI:29105)
YNG2 (Chromatin modification-related protein YNG2, UniProt P38806)
TRA1 (SAGA complex/NuA4 acetyltransferase complex subunit TRA1, UniProt P38811)
EAF5 (Chromatin modification-related protein EAF5, UniProt P39995)
EPL1 (Enhancer of polycomb-like protein 1, UniProt P43572)
EAF6 (Chromatin modification-related protein EAF6, UniProt P47128)
SWC4 (SWR1-complex protein 4, UniProt P53201)
EAF7 (Chromatin modification-related protein EAF7, UniProt P53911)
YAF9 (Protein AF-9 homolog, UniProt P53930)
ACT1 (Actin, UniProt P60010)
ARP4 (Actin-related protein 4, UniProt P80428)
EAF1 (Chromatin modification-related protein EAF1, UniProt Q06337)
ESA1 (Histone acetyltransferase ESA1, UniProt Q08649)
EAF3 (Chromatin modification-related protein EAF3, UniProt Q12432)

EC: 2.3.1.48
Rhea reactions: RHEA:21992
PDB structures: 5y81
EMDB maps: 6815, 6816
Evidence: physical interaction evidence used in manual assertion (ECO:0000353); intact:EBI-9637956
References: PMID 29559617, PMID 24843044, PMID 21984211, PMID 15196461